Category: Volume regulated anion channel subunits
Organism: Homo sapiens
Source: HGNC, mainclass

Members (5):
- LRRC8A, LRRC8B, LRRC8C, LRRC8D, LRRC8E